Reaction: 2-Aminobenzoyl-AIGAG-3-nitrotyrosine + H2O <-> 2-Aminobenzoyl-AIG + AG-3-nitrotyrosine (SABIO-RK)

Streptococcus pyogenes: streptopain (EC 3.4.22.10), speB (P0C0J0). Source: Substrate specificity of the streptococcal cysteine protease (PMID 11553627).
  H2O + 2-Aminobenzoyl-AIGAG-3-nitrotyrosine => 2-Aminobenzoyl-AIG + AG-3-nitrotyrosine
  values for wildtype, pH 7.0: kcat/Km(2-Aminobenzoyl-AIGAG-3-nitrotyrosine) 5e+04 M^-1 s^-1